Molecular mechanism of action of GMFBI.1 compound mediated suppression of proinflammatory response by down regulating GMFB mediated signalling pathway and cytokine production
Substrate Specific Inhibitor Designed against the Immunomodulator GMF-beta Reversed the Experimental Autoimmune Encephalomyelitis. Jane Jose Vattathara, et al. Sci Rep. 2020;10:3790. PMC7051966, F6

Molecular mechanism of action of GMFBI.1 compound mediated suppression of proinflammatory response by down regulating GMF-β mediated signalling pathway and cytokine production. Over expression of GMF-β results in up regulation of GMF-β phosphorylation by PKA leading to increased p38MAPK phosphorylation and activation of NFκB expression. This results in increased GM-CSF production by astrocytes resulting in microglial activation and secretion of different proinflammatory cytokines. Similarly in mast cells, the up regulation of GMF-β results in immune activation. The increased proinflammatory response both at the peripheral and CNS level could induce oligodendrocyte and neuronal damage. The lead compound GMFBI.1, prevents the overt phosphorylation on Ser83 residues of GMF-β resulting in down regulation of proinflammatory response.
